Reaction: NAD+ + H2O + acetylated Acetyl-CoA synthetase <-> Nicotinamide + Acetyl-CoA synthetase + O-Acetyl-ADP-ribose (SABIO-RK)

Mycobacterium tuberculosis: protein acetyllysine N-acetyltransferase (EC 2.3.1.286).
  - NAD+ + acetylated Acetyl-CoA synthetase + H2O => O-Acetyl-ADP-ribose + Acetyl-CoA synthetase + Nicotinamide; rate law Michaelis-Menten; recombinant; pH 7.5, 22 °C; concentration(acetylated Acetyl-CoA synthetase) 2e-05 M, kcat/Km(NAD+) 480 ± 30 M^-1 s^-1, kcat 0.02 ± 0.001 s^-1, concentration(unknown compound) 5e-07 M, Km(NAD+) 0.000424 ± 3.5e-05 M
Mycobacterium tuberculosis: protein acetyllysine N-acetyltransferase (EC 2.3.1.286), cobB (P9WGG3), acsA (P9WQD1). Source: Reversible acetylation and inactivation of Mycobacterium tuberculosis acetyl-CoA synthetase is dependent on cAMP (PMID 21627103).
  - NAD+ + acetylated Acetyl-CoA synthetase + H2O => Acetyl-CoA synthetase + Nicotinamide + O-Acetyl-ADP-ribose; rate law Michaelis-Menten; recombinant; pH 7.5, 22 °C; concentration(unknown compound) 5e-07 M, concentration(NAD+) 0.002 M, kcat 0.02 ± 0.001 s^-1